NagR regulon
Xanthomonas axonopodis pv. citri str. 306, RegPrecise 3

Biological process: N-acetylglucosamine utilization
Effector: N-acetylglucosamine
Regulator family: LacI
Regulator locus tag: XAC0713
Regulog: NagR - Xanthomonadales
Regulator type: Transcription factor
Regulation mode: repressor
Size: 6 genes in 5 operons
Method: comparative genomics reconstruction; positions are relative to the first gene's start codon

Regulated operons:
- nixD. Site: GTTGACAACGCTGTCAGG at -352 (score 5.6). Genes: nixD (XAC3071): N-acetylglucosamine-regulated TonB-dependent outer membrane receptor.
- nixB. Site: GTTGACACCGATGTCATC at -160 (score 5.7). Genes: nixB (XAC0544): N-acetylglucosamine-regulated TonB-dependent outer membrane receptor.
- nagK2. Site: GCTGACAACGTTGTCTAC at -80 (score 5.7). Genes: nagK2 (XAC3070): Predicted N-acetylglucosamine kinase, glucokinase-like (EC 2.7.1.59).
- naxA. Site: GATGACAACGTTGCCAGT at -177 (score 5.7). Genes: naxA (XAC3168): N-acetylglucosamine-regulated TonB-dependent outer membrane receptor.
- nagK2-nixC. Site: ATTGACATCGTTGTCACC at -82 (score 5.8). Genes: nagK2 (XAC3120): Predicted N-acetylglucosamine kinase, glucokinase-like (EC 2.7.1.59); nixC (XAC3121): N-acetylglucosamine-regulated TonB-dependent outer membrane receptor.
